Pathway figure: Epidermal keratinocytes modulate nociceptive sensory neuron activity
Paper: Lifting the veil on the keratinocyte contribution to cutaneous nociception. Matthieu Talagas, et al. Protein Cell. 2020 Apr;11(4):239-250. PMC7093357, F2

Caption: Epidermal keratinocytes modulate nociceptive sensory neuron activity. Keratinocytes produce both pro-nociceptive and anti-nociceptive substances, which bind to the intra-epidermal free nerve endings (FNEs) to modulate neuronal activity. (1) Painful cutaneous injury activates nociceptive FNE. (2) Keratinocytes are also exposed to injury. (3) This exposition to injury induces the release of FNE activators by keratinocytes, such as ATP, PGE2, NGF, IL-1β, IL-6, and endothelin-1, which sensitize nociceptive neurons. Endothelin-1 links to endothelin-A receptors (EAR) on sensory neurons (pro-algesic pathway). (4) In return, peptidergic C-fibres release substance P (SP) and CGRP to activate keratinocytes through an amplification loop leading to the neuronal sensitization. (5) Keratinocyte-released endothelin-1 also links to endothelin-B receptors (EBR) on keratinocytes. In response, superficial keratinocytes release β-endorphin, which activates μ- and κ-opioid receptors (OR) in FNEs, and inhibits pain (analgesic pathway)
